adenylosuccinate synthase (Adenylosuccinate synthetase, purA, UniProt P0A7D4)

Organism: Escherichia coli K-12
EC: 6.3.4.4
Copies in the complex: 2

Reactions catalysed:
Guanosine triphosphate + Inosinic acid + L-Aspartic acid => Guanosine diphosphate + Phosphate + Adenylsuccinic acid
Inosinic acid + L-Aspartic acid + Guanosine triphosphate => Guanosine diphosphate + Phosphate + 2 Hydrogen Ion + N(6)-(1,2-dicarboxyethyl)AMP

Function:
Involved in adenylosuccinate synthase activity. Plays an important role in the de novo pathway of purine nucleotide biosynthesis. Catalyzes the first commited step in the biosynthesis of AMP from IMP.